CTNNA3 (catenin (cadherin-associated protein), alpha 3)
Signalling relations curated in SPIKE. Organism: Homo sapiens.

- Member of: CTNNAs (family)